KANSL1L
Organism: Homo sapiens
Identifier: A0AUZ9
Protein name: KAT8 regulatory NSL complex subunit 1-like protein

Regulation collected from pathway and interaction resources:
- AR (Androgen receptor) regulates transcription of KANSL1L [HTRIdb; PMID 20610535]

Intercellular roles and location: intracellular